RHEA:88211: cholesterol(out) + ATP + H2O = cholesterol(in) + ADP + phosphate + H(+)

Left side:
- cholesterol (outside): CHEBI:16113; formula C27H46O, charge 0; SMILES CC(C)CCC[C@@H](C)[C@H]1CC[C@H]2[C@@H]3CC=C4C[C@@H](O)CC[C@]4(C)[C@H]3CC[C@]12C
- ATP [ATP(4−)]: CHEBI:30616; formula C10H12N5O13P3, charge -4; SMILES Nc1ncnc2c1ncn2[C@@H]1O[C@H](COP(=O)([O-])OP(=O)([O-])OP(=O)([O-])[O-])[C@@H](O)[C@H]1O
- H2O [water]: CHEBI:15377; formula H2O, charge 0; SMILES O
Right side:
- cholesterol (inside): CHEBI:16113; formula C27H46O, charge 0; SMILES CC(C)CCC[C@@H](C)[C@H]1CC[C@H]2[C@@H]3CC=C4C[C@@H](O)CC[C@]4(C)[C@H]3CC[C@]12C
- ADP [ADP(3−)]: CHEBI:456216; formula C10H12N5O10P2, charge -3; SMILES Nc1ncnc2c1ncn2[C@@H]1O[C@H](COP(=O)([O-])OP(=O)([O-])[O-])[C@@H](O)[C@H]1O
- phosphate [hydrogenphosphate]: CHEBI:43474; formula HO4P, charge -2; SMILES O=P([O-])([O-])O
- H(+) [hydron]: CHEBI:15378; formula H, charge 1; SMILES [H+]
Status: approved, transport across a membrane, chemically balanced.
Cross-references: Reactome R-HSA-1369028.2; Reactome R-HSA-1369052.2; Reactome R-HSA-1454928.2; Reactome R-HSA-8848053.3; MetaCyc TRANS-RXN185E-60

Enzymes curated in Swiss-Prot (3 proteins, 3 organisms):
- Mycobacterium tuberculosis (strain ATCC 25618 / H37Rv): mceG, Mce transport system ATP-binding protein MceG (P9WQL5; physiological direction left-to-right; curator inference; PMID:36642182)
- Mycobacterium tuberculosis (strain CDC 1551 / Oshkosh): mceG, Mce transport system ATP-binding protein MceG (P9WQL4; physiological direction left-to-right; by similarity)
- Mycolicibacterium smegmatis (strain ATCC 700084 / mc(2)155) (Mycobacterium smegmatis): mceG, Mce transport system ATP-binding protein MceG (A0QS64; physiological direction left-to-right; curator inference; PMID:28447386, PMID:37495693)

Literature: PMID:28447386, PMID:36642182
